Pathway figure: Influence of Genotype on High Glucosinolate Synthesis Lines of Brassica rapa
Paper: Influence of Genotype on High Glucosinolate Synthesis Lines of Brassica rapa. Prabhakaran Soundararajan, et al. Int J Mol Sci. 2021 Jul;22(14):7301. PMC8305852, F4a
Candidate Homo sapiens genes, from OCR of the figure and alias matching: ACAT1, MAT1A, BCL2L11, CASTOR3P, STS, SGCG, TUBB3, AP4B1, BHLHE23, ATP8A2, KLK3, SH2B2, TH, SLCO6A1, GSTK1, GSTA1, GSTA2, GSTA3, GSTA4, GSTA5, GSTM1, GSTM2, GSTM3, GSTM4, GSTM5, GSTO1, GSTO2, GSTP1, GSTT1, GSTT2, GSTZ1, GSTT2B, ABCC8, PML, MYL1, MYL3, MYL4, MYL6, MYL6B, MYL10, MYL12A, MYL12B, MYL2, MYL5, MYL7, MYL9, MYL11

Caption: Metabolic pathway profiling of genes derived from recombinant blocks between high and low GSL parents of doubled haploid lines BrYSP_DH005 (A) and BrYSP_DH059 (B). The pathway and product structures are adapted from previously published reports [,,,] and the Brassica database BRAD. Genes not identified in recombinant blocks are not highlighted. Structure of all products were drawn using ChemSketch software.
